Organism: Homo sapiens
Modification: phosphorylation

Substrates and sites (the sources may list a subunit or partner of the modifying enzyme):
AKT1: Thr308 [PhosphoSite]; Ser473 [PhosphoSite]
[this protein]: Tyr770 [KEA; PMID 9178760]; Tyr779 [HPRD, KEA, PhosphoSite, REACH, SIGNOR, Sparser, phosphoELM; PMID 9178760, 27775700]; Tyr812 [KEA; PMID 9178760]; Tyr821 [HPRD, KEA, PhosphoSite, RLIMS-P, SIGNOR, phosphoELM; PMID 9178760, 25337673]; Tyr857 [KEA; PMID 9178760]; Tyr866 [HPRD, KEA, PhosphoSite, SIGNOR, phosphoELM; PMID 17389395, 9178760]
EGFR: Tyr1197 [REACH, SIGNOR; PMID 25873175]
ELMO1: Tyr720 [PhosphoSite]; Tyr724 [PhosphoSite]
ELMO2: Tyr713 [PhosphoSite]
FYN: Tyr420 [PhosphoSite]
HCK: Tyr411 [PhosphoSite]
LCK: Tyr394 [PhosphoSite]
LYN: Tyr397 [PhosphoSite]
MLKL: Tyr376 [PhosphoSite, SIGNOR; PMID 31230815]
SRC: Tyr419 [PhosphoSite]
STAT3: Tyr705 [PhosphoSite]
STAT5A: Tyr694 [PhosphoSite]
STAT5B: Tyr699 [PhosphoSite]
TNS2: Tyr483 [REACH, SIGNOR; PMID 30419905]
YES1: Tyr426 [PhosphoSite, SIGNOR; PMID 33941853]

Enzyme: AXL
Protein name: Tyrosine-protein kinase receptor UFO